Text mining of the figure suggests these Homo sapiens genes: AZIN1, OAZ1, ODC1, SRM, SMS, SMO, PAOX, SAT1, EIF5A, DHPS, DOHH

Caption: The mammalian biogenic polyamines and metabolic pathways. The polyamines putrescine, spermidine, and spermine (A) are synthesized from the ornithine precursor via a series of enzymatic reactions (B) that elongate the structure of the polyamine and add amino groups. Amino groups are protonated at physiological pH and comprise the aliphatic properties of the polyamines. The biogenic polyamines are highlighted in purple. Anabolic enzymes that promote the synthesis of polyamines are displayed in green, while catabolic enzymes are displayed in orange. Pharmaceuticals targeting the polyamine pathway are highlighted in red. AZIN1, antizyme inhibitor; MTA, 5'-methylthioadenosine; DHPS, deoxyhypusine synthase; SMO, spermine oxidase.
Paper: Polyamines and Their Role in Virus Infection. Bryan C. Mounce, et al. Microbiol Mol Biol Rev. 2017 Dec;81(4):e00029-17. PMC5706744, FIG 1
Pathway figure: Mammalian biogenic polyamines and metabolic pathways
